Phosphonates-binding periplasmic protein (phnD, b4105, UniProt P16682)

Organism: Escherichia coli K-12 MG1655
General function: alkylphosphonate transport
Specific function: Phosphonate binding protein that is part of the phosphonate uptake system. Exhibits high affinity for 2-aminoethylphosphonate, and somewhat less affinity to ethylphosphonate, methylphosphonate, phosphonoacetate and phenylphosphonate.

Reactions
Adenosine triphosphate + Water + DL-O-Phosphoserine => Hydrogen ion + Phosphate + Adenosine diphosphate + DL-O-Phosphoserine + ADP

Metabolites
3-Aminopropylphosphonate; Adenosine triphosphate; ADP; DL-O-Phosphoserine; Hydrogen ion; Phosphate; Water

Gene Ontology
Function: alkylphosphonate transmembrane transporter activity; alkylphosphonate transport; ATP-binding cassette (ABC) transporter complex; periplasmic space